Ortholog: carnitine monooxygenase subunit
KEGG ortholog K22444
Symbol: cntB
EC: 1.14.13.239

Genes in model organisms:
  Escherichia coli K-12 MG1655: yeaX
